Pathway figure: Hh signaling pathway and their inhibitors
Paper: Targeting cancer stem cells: a new therapy to cure cancer patients. Yapeng Hu, et al. Am J Cancer Res. 2012;2(3):340-356. PMC3365812, F3
Automatic matches of the figure's words to Homo sapiens gene names (unchecked): SMO, STK36, SUFU, MYC

Caption: The Hh signaling pathway and their inhibitors. The Hh-signaling pathway comprises three main components: the Hh ligand; a transmembrane receptor circuit composed of the negative regulator Ptc, and the an activator Smo; and finally a cytoplasmic complex that regulates the Ci or Gli family of transcriptional effectors. Ptc, a twelve-pass membrane protein binds Hh ligand, and in the absence of ligand, Ptc interacts with and inhibits Smo, a sevenpass membrane protein. When Hh binds Ptc, its interactions with Smo are altered, leads to Ci/Gli protein entering the nucleus and acting as a transcriptional activator for the same genes. Cur-61414, GDC-0449, BMS-833923 and IPI-926 could antagonize the smo that lead to the inhibiton of Hh-signaling pathway.
